GLRB: pathway-derived functional interactions
Reactome functional interaction network. Organism: Homo sapiens.

GLRB is functionally linked, without direction, to [same complex, shared input] NBEA.
GLRB is functionally linked, without direction, to [same complex] GLRA1, GLRA2, GLRA3.